Pathway figure: Complex role of Wnt ligands in type 2 diabetes mellitus and related complications
Paper: The complex role of Wnt ligands in type 2 diabetes mellitus and related complications. Xiaobo Nie, et al. J Cell Mol Med. 2021 Jul;25(14):6479-6495. PMC8278111, F1
Candidate Homo sapiens genes, from OCR of the figure and alias matching: CTNNB1, LRP6, LRP5, APC, GSK3B, BCL9, MT-CO2, CCND1, NLK, RYK, SRC, CDC42, RHOA

Caption: Multiple Wnt signalling pathways. Various Wnts regulate the canonical Wnt/β‐catenin pathway, the non‐canonical Wnt/planar cell polarity (PCP) pathway and Wnt/Ca2+pathway. AP‐1, activator protein 1; APC, adenomatosis polyposis coli; BCL9, B cell CLL/lymphoma 9; BRG1, Brahma‐related gene 1; β‐TRCP, β‐transducin repeat‐containing protein; CAMKII, calmodulin‐dependent protein kinase II; CDC42, cell division cycle 42; CK1α, casein kinase 1; COX2, cytochrome c oxidase subunit 2; DVL, dishevelled; Fzd, frizzled; GSK‐3β, glycogen synthase kinase; HDACs, histone deacetylases; JNK, JUN N‐terminal kinase; LEF, lymphoid enhancer–binding factor; LRP5/6, low‐density lipoprotein receptor–related protein 5/6; MMPs, matrix metalloproteinases; NFAT, nuclear factor of activated T cells; NLK, nemo‐like kinase; PKC, protein kinase C; PLC, phospholipase C; RAC1, Rac family small GTPase 1; ROCK, Rho kinase; ROR1/2, receptor tyrosine kinase–like orphan receptor 1/2; RORα, retinoic acid–related orphan nuclear receptor α; RYK, receptor like tyrosine kinase; TCF, T cell factor; TLE, transducin‐like enhancer protein
